MNXR187693: reaction in the MetaNetX namespace

Reaction: 2 triphosphate + Oxidized-Flavoproteins + 2 adenosylcob(III)yrinate a,c-diamide = 2 ATP + Reduced-Flavoproteins + 2 Cob(II)yrinate diamide
Not balanced or not checked.
Compounds:
- triphosphate (MNXM332; chebi:18036), O10P3, charge -5, SMILES O=P([O-])([O-])OP(=O)([O-])OP(=O)([O-])[O-]
- Oxidized-Flavoproteins (MNXM729102; seedM:cpd27744), C12H9N4O2*, charge 0, SMILES [*]N1C2=CC(C)=C(C)C=C2N=C2C(=O)NC(=O)N=C21
- adenosylcob(III)yrinate a,c-diamide (MNXM735498; chebi:58503), C55H68CoN11O15, charge -4, SMILES C/C1=C2/N([Co+]C[C@H]3O[C@@H](N4C=NC5=C4N=CN=C5N)[C@H](O)[C@@H]3O)[C@H]([C@H](CC(=O)[O-])[C@@]2(C)CCC(=O)[O-])[C@]2(C)N=C(/C(C)=C3\N=C(/C=C4\N=C1[C@@H](CCC(=O)[O-])C4(C)C)[C@@H](CCC(=O)[O-])[C@]3(C)CC(N)=O)[C@@H](CCC(=O)[O-])[C@]2(C)CC(N)=O
- ATP (MNXM3; chebi:30616), C10H12N5O13P3, charge -4, SMILES NC1=NC=NC2=C1N=CN2[C@@H]1O[C@H](COP(=O)([O-])OP(=O)([O-])OP(=O)([O-])[O-])[C@@H](O)[C@H]1O
- Reduced-Flavoproteins (MNXM728243; seedM:cpd28070), C12H11N4O2*, charge 0, SMILES [*]N1C2=CC(C)=C(C)C=C2NC2C(=O)NC(=O)N=C21
- Cob(II)yrinate diamide (MNXM741311; seedM:cpd03914), C45H55CoN6O12, charge -5, SMILES CC1=C2N3C(=C(CCC(=O)[O-])[C@]2(C)CC(N)=O)C=C2[N+]4=C(C(C)=C5N6[C@H]([C@H](CC(=O)[O-])[C@@]5(C)CCC(=O)[O-])[C@]5(C)[N+](=C1[C@@H](CCC(=O)[O-])[C@]5(C)CC(N)=O)[Co-2]364)[C@@H](CCC(=O)[O-])C2(C)C

The same reaction in each source database:
- ModelSEED rxn47890: 2 ATP + 2 Cob(II)yrinate diamide + Reduced-Flavoproteins = 3 H+ + 2 Triphosphate + 2 Adenosyl cobyrinate diamide + Oxidized-Flavoproteins
